RHEA:48404: apo-[aryl-carrier protein] + CoA = holo-[aryl-carrier protein] + adenosine 3',5'-bisphosphate + H(+)

Left side:
- apo-[aryl-carrier protein]: GENERIC:17557; reactive part L-serine residue (CHEBI:29999)
- CoA [coenzyme A(4−)]: CHEBI:57287; formula C21H32N7O16P3S, charge -4; SMILES CC(C)(COP(=O)([O-])OP(=O)([O-])OC[C@H]1O[C@@H](n2cnc3c(N)ncnc32)[C@H](O)[C@@H]1OP(=O)([O-])[O-])[C@@H](O)C(=O)NCCC(=O)NCCS
Right side:
- holo-[aryl-carrier protein]: GENERIC:15903; reactive part O-(pantetheine-4'-phosphoryl)-L-serine residue (CHEBI:64479)
- adenosine 3',5'-bisphosphate [adenosine 3',5'-bismonophosphate(4−)]: CHEBI:58343; formula C10H11N5O10P2, charge -4; SMILES Nc1ncnc2c1ncn2[C@@H]1O[C@H](COP(=O)([O-])[O-])[C@@H](OP(=O)([O-])[O-])[C@H]1O
- H(+) [hydron]: CHEBI:15378; formula H, charge 1; SMILES [H+]
Reaction SMILES (left to right): *N[C@@H](CO)C(*)=O.CC(C)(COP(=O)([O-])OP(=O)([O-])OC[C@H]1O[C@@H](N2C=NC3=C2N=CN=C3N)[C@H](O)[C@@H]1OP(=O)([O-])[O-])[C@@H](O)C(=O)NCCC(=O)NCCS>>*N[C@@H](COP(=O)([O-])OCC(C)(C)[C@@H](O)C(=O)NCCC(=O)NCCS)C(*)=O.NC1=NC=NC2=C1N=CN2[C@@H]1O[C@H](COP(=O)([O-])[O-])[C@@H](OP(=O)([O-])[O-])[C@H]1O.[H+]
Status: approved, chemically balanced.
Cross-references: EcoCyc ENTDB-RXN; MetaCyc ENTDB-RXN; MetaCyc RXN-19493

Enzymes curated in Swiss-Prot (6 proteins, 6 organisms):
- Escherichia coli (strain K12): entD, Enterobactin synthase component D (P19925; experimental; PMID:9214294, PMID:9485415)
- Escherichia coli O157:H7: entD, Enterobactin synthase component D (P0A3B9; by similarity)
- Salmonella austin: entD, Enterobactin synthase component D (Q53636; by similarity)
- Salmonella typhi: entD, Enterobactin synthase component D (Q8Z8L9; by similarity)
- Salmonella typhimurium (strain LT2 / SGSC1412 / ATCC 700720): entD, Enterobactin synthase component D (Q56064; by similarity)
- Shigella flexneri: entD, Enterobactin synthase component D (P0A3C0; by similarity)

Literature: PMID:9214294, PMID:9485415
